Candidate Mus musculus genes, from OCR of the figure and alias matching: soc, Vasp, ao, Trpc4

Caption: Signaling pathway (→), decrease (–) and inhibition (⊗). NO—nitric oxide, sGC—soluble guanylyl cyclase, PKG—protein kinase G, VASP—Vasodilator-stimulated phosphoprotein, TRPC—transient receptor potential channel 4 (TRPC4), ROS—reactive oxygen species and AO—antioxidant.
Paper: Oxidative Stress Impairs cGMP-dependent protein kinase Activation and Vasodilator-Stimulated Phosphoprotein Serine-phosphorylation. Anees A. Banday, et al. Clin Exp Hypertens. ;41(1):5-13. PMC7751807, F7
Pathway figure: Schematic presentation of nitric oxide signaling in mesenteric artery smooth muscle
